KLK3-SCG2-SERPINA5 complex
Homo sapiens, CORUM

The complex formation among PCI, PSA, and Sg is modulated by several factors in seminal plasma.

Synonyms: PCI-PSA-SCG2 complex
Functions: protein catabolic process
Purification: biochemical
Reference: PMID 17253189

Subunits (3):
- KLK3 (kallikrein related peptidase 3): Prostate-specific antigen
- SCG2 (secretogranin II): Secretogranin-2
- SERPINA5 (serpin family A member 5): Plasma serine protease inhibitor
